Causal activity model. Organism: Mus musculus.

1. U2 snRNP binding, enabled by Strap [direct assay: PMID 33230114]
   input: U2 snRNP (made of Sf3a2, Sf3a3, Sf3b1, Snrpa1, U2surp) [PMID 33230114]
   occurs in: nucleus [PMID 33230114]
   part of: protein-RNA complex assembly (part of alternative mRNA splicing, via spliceosome (part of cell differentiation (part of anatomical structure development; results in acquisition of features of neuron); occurs in neuron; input Nnat; input Mark3); output U2 snRNP (made of Sf3a2, Sf3a3, Sf3b1, Snrpa1, U2surp)) [PMID 33230114]

2. activity of Strap [mutant phenotype: PMID 29781215]
   directly negatively regulates (-) step 4 (Klf9 DNA-binding transcription factor activity) [mutant phenotype: PMID 29781215]; step 3 (Sp1 DNA-binding transcription factor activity) [mutant phenotype: PMID 29781215]

3. DNA-binding transcription factor activity, enabled by Sp1 [direct assay: PMID 29781215]
   input: Cyp26a1 [PMID 29781215]
   directly positively regulates (+) step 5 (Cyp26a1 retinoic acid 4-hydroxylase activity) [direct assay: PMID 29781215]

4. DNA-binding transcription factor activity, enabled by Klf9 [direct assay: PMID 29781215]
   input: Cyp26a1 [PMID 29781215]
   directly positively regulates (+) step 5 (Cyp26a1 retinoic acid 4-hydroxylase activity) [direct assay: PMID 29781215]

5. retinoic acid 4-hydroxylase activity, enabled by Cyp26a1 [direct assay: PMID 9250660]
   part of: retinoic acid catabolic process [PMID 9250660]

6. mRNA binding, enabled by Strap [direct assay: PMID 33230114]
   part of: alternative mRNA splicing, via spliceosome (part of cell differentiation (part of anatomical structure development (results in development of brain); results in acquisition of features of neuron); occurs in neuron; input Nnat; input Mark3) [PMID 33230114]

7. retinoic acid catabolic process
   is causally upstream of, negative effect (-) step 8 (retinoic acid receptor signaling pathway) [direct assay: PMID 9250660]

8. retinoic acid receptor signaling pathway
   part of: cell differentiation (part of anatomical structure development (results in development of brain); results in acquisition of features of neuron) [PMID 29781215]

Gene products: Cyp26a1, Klf9, Mark3, Nnat, Sf3a2, Sf3a3, Sf3b1, Snrpa1, Sp1, Strap, U2surp

Model: Strap in alternative splicing-mouse